Reaction catalysed:
- 3-sulfinopropanoyl-CoA + H2O = propanoyl-CoA + sulfite + H(+)
Rhea reactions: 3-sulfinopropanoyl-CoA + H2O = propanoyl-CoA + sulfite + H(+) (RHEA:41624)
Cofactors recorded on its proteins: FAD (4)

Swiss-Prot proteins (4 in 4 organisms):
- Advenella mimigardefordensis (strain DSM 17166 / LMG 22922 / DPN7): acd (K4L7X3)
- Cupriavidus necator (strain ATCC 43291 / DSM 13513 / CCUG 52238 / LMG 8453 / N-1) (Ralstonia eutropha): acd (F8GVD3)
- Paraburkholderia xenovorans (strain LB400): acd (Q13PC1)
- Variovorax paradoxus: acd (B9U6P5)

This is EC 3.13.1.4, 3-sulfinopropanoyl-CoA desulfinase.
Other names: 3SP-CoA desulfinase; 3-sulfinopropionyl-CoA desulfinase
Class: Hydrolases (EC 3.-.-.-) > Acting on carbon-sulfur bonds (EC 3.13.-.-) > Acting on carbon-sulfur bonds (EC 3.13.1.-)
